PPM1J (protein phosphatase, Mg2+/Mn2+ dependent, 1J)
Signalling relations curated in SPIKE. Organism: Homo sapiens.

- Upstream: TP53 activates (+) PPM1J by transcription regulation. Automated transfer [Riley 2008, PMID 18431400]